Pathway: L-lysine biosynthesis via DAP pathway
Organism: Anaplasma marginale (strain St. Maries)

Class: Amino-acid biosynthesis

Sub-pathway: (S)-tetrahydrodipicolinate from L-aspartate
Step 3 of 4: 4-hydroxy-tetrahydrodipicolinate synthase, gene dapA (AM407), UniProt Q5PB64, EC 4.3.3.7
  L-aspartate 4-semialdehyde + pyruvate = (2S,4S)-4-hydroxy-2,3,4,5-tetrahydrodipicolinate + H2O + H(+) [RHEA:34171]
  Location: Cytoplasm
  Evidence for the pathway: by sequence model
Step 4 of 4: 4-hydroxy-tetrahydrodipicolinate reductase, gene dapB (AM873), UniProt Q5PA93, EC 1.17.1.8
  (S)-2,3,4,5-tetrahydrodipicolinate + NAD(+) + H2O = (2S,4S)-4-hydroxy-2,3,4,5-tetrahydrodipicolinate + NADH + H(+) [RHEA:35323]
  (S)-2,3,4,5-tetrahydrodipicolinate + NADP(+) + H2O = (2S,4S)-4-hydroxy-2,3,4,5-tetrahydrodipicolinate + NADPH + H(+) [RHEA:35331]
  Location: Cytoplasm
  Function: Catalyzes the conversion of 4-hydroxy-tetrahydrodipicolinate (HTPA) to tetrahydrodipicolinate.
  Evidence for the pathway: by sequence model

Sub-pathway: LL-2,6-diaminopimelate from (S)-tetrahydrodipicolinate (succinylase route)
Step 3 of 3: Succinyl-diaminopimelate desuccinylase, gene dapE (AM1347), UniProt Q5P9A2, EC 3.5.1.18
  N-succinyl-(2S,6S)-2,6-diaminopimelate + H2O = (2S,6S)-2,6-diaminopimelate + succinate [RHEA:22608]
  Cofactors: Zn(2+), Co(2+)
  Function: Catalyzes the hydrolysis of N-succinyl-L,L-diaminopimelic acid (SDAP), forming succinate and LL-2,6-diaminopimelate (DAP), an intermediate involved in the bacterial biosynthesis of lysine and meso-diaminopimelic acid, an essential component of bacterial cell walls.
  Evidence for the pathway: by sequence model
